Biotransformation rule bt0023: dialiphatic Ether -> Alcohol + Aldehyde (EAWAG-BBD)

aromatic-aliphatic Ether -> Phenol derivative + Aldehyde
Aerobic Likelihood: Neutral
EAWAG-BBD Reaction(s):
- 4-Chlorophenoxyacetate ([O-]C(=O)COc1ccc(Cl)cc1) + O2 + 2H+ + 2e- => Glyoxylate ([O-]C(=O)C=O) + 4-Chlorophenol (Oc1ccc(Cl)cc1) + H2O; catalysed by 4-chlorophenoxyacetate monooxygenase (EC 1.14.-.-); reference: Balajee S, Mahadevan A. Xenobiotica (1990) 20(6): 607-17.
- 2,4-Dichlorophenoxyacetic acid ([O-]C(=O)COc1ccc(Cl)cc1Cl) + O2 + 2-oxoglutarate => Glyoxylate ([O-]C(=O)C=O) + 2,4-Dichlorophenol (Oc1ccc(Cl)cc1Cl) + H2O + H+ + CO2 + succinate; catalysed by 2,4-dichlorophenoxyacetate alpha-ketoglutarate dioxygenase (EC 1.14.11.-); reference: Fukumori F, Hausinger RP. J Biol Chem (1993) 268(32): 24311-7.
- Diglycolate ([O-]C(=O)COCC([O-])=O) + O2 + 2H+ + 2e- => Glycolate + Glyoxylate ([O-]C(=O)C=O) + H2O; catalysed by unspecific monooxygenase (EC 1.14.14.1); reference: Combourieu B, Poupin P, Besse P, Sancelme M, Veschambre H, Truffaut N, Delort AM. Biodegradation (1998) 9(6): 433-42.
- Dimethyl ether (COC) + O2 + AH2 => Methanol (CO) + Formaldehyde (C=O) + H2O + A; catalysed by ammonia monooxygenase (EC 1.14.99.39); reference: Hyman MR, Page CL, Arp DJ. Appl Environ Microbiol (1994) 60(8): 3033-5.
- 4-Methoxybenzoate (COc1ccc(cc1)C([O-])=O) + AH2 + O2 => Formaldehyde (C=O) + 4-Hydroxybenzoate (Oc1ccc(cc1)C([O-])=O) + A + H2O; catalysed by 4-methoxybenzoate monooxygenase (EC 1.14.99.15); reference: Bernhardt FH, Bill E, Trautwein AX, Twilfer H. Methods Enzymol (1988) 161: 281-94.
- Methyl tert-butyl ether (COC(C)(C)C) + O2 + 2H+ + 2e- => tert-Butyl alcohol (CC(C)(C)O) + H2O + formaldehyde; catalysed by unspecific monooxygenase (EC 1.14.14.1); via [Hydroxymethyl tert-butyl ether]; reference: Steffan RJ, McClay K, Vainberg S, Condee CW, Zhang D. Appl Environ Microbiol (1997) 63(11): 4216-22.
- 3-O-Methylgallate (COc1cc(cc(O)c1O)C([O-])=O) + Co(I) => Gallate (Oc1cc(cc(O)c1O)C([O-])=O) + Co(III)-CH3; catalysed by 3-methylgallate O-demethylase (EC 2.1.1.-); reference: Hara H, Masai E, Katayama Y, Fukuda M. J Bacteriol (2000) 182(24): 6950-7.
- Syringate (COc1cc(cc(OC)c1O)C([O-])=O) + Co(I) => 3-O-Methylgallate (COc1cc(cc(O)c1O)C([O-])=O) + Co(III)-CH3; catalysed by tetrahydrofolate-dependent O-demethylase (anaerobic) (EC 2.1.1.-); reference: Kasai D, Masai E, Miyauchi K, Katayama Y, Fukuda M. J Bacteriol (2005) 187(15): 5067-74.
- 2,4,5-Trichlorophenoxyacetic acid ([O-]C(=O)COc1cc(Cl)c(Cl)cc1Cl) + O2 + NADH + H+ => 2,4,5-Trichlorophenol (Oc1cc(Cl)c(Cl)cc1Cl) + Glyoxylate ([O-]C(=O)C=O) + H2O + NAD+; catalysed by 2,4,5-trichlorophenoxyacetic acid oxygenase (EC 1.14.13.-); reference: Xun L, Wagnon KB. Appl Environ Microbiol (1995) 61(9): 3499-502.
- Vanillate (COc1cc(ccc1O)C([O-])=O) + O2 + NADH + H+ => 3,4-Dihydroxybenzoate (Oc1ccc(cc1O)C([O-])=O) + Formaldehyde (C=O) + NAD+ + H2O; catalysed by vanillate monooxygenase (EC 1.14.13.82); reference: Brunel F, Davison J. J Bacteriol (1988) 170(10): 4924-30.
- Vanillate (COc1cc(ccc1O)C([O-])=O) + Co(I) => 3,4-Dihydroxybenzoate (Oc1ccc(cc1O)C([O-])=O) + Co(III)-CH3; catalysed by vanillate O-demethylase (anaerobic) (EC 2.1.1.-); reference: Naidu D, Ragsdale SW. J Bacteriol (2001) 183(11): 3276-81.
Comments:
Does NOT handle ethers when the vincinal carbons are halogenated. When given an aromatic-aliphatic ether, Ar-O-R1, it will produce ArOH + R1CHO. When given a dialiphatic ether, R1-O-R2, it will produce both R1-OH + R2CHO, and R2-OH + R1-CHO. This rule will only act on ring ethers containing tertiary or quartiary carbon atoms neighboring the oxygen. It will not act on a diaromatic ether, Ar1-O-Ar2. Rule is blocked from acting on CoA.
Similarities:
bt0158: Enol ether --> Keto + Alcohol
bt0295: Ether with vicinal halogenated carbon [H1] --> Ester
Enzymes whose known reactions match this rule in silico (enviLink): 4-chlorophenoxyacetate monooxygenase (EC 1.14.-.-); 2,4-dichlorophenoxyacetate alpha-ketoglutarate dioxygenase (EC 1.14.11.-);  (EC 1.14.13.-); vanillate monooxygenase (EC 1.14.13.82); unspecific monooxygenase (EC 1.14.14.1); 4-methoxybenzoate monooxygenase (EC 1.14.99.15); 3-methylgallate O-demethylase (EC 2.1.1.-); 2,4-dinitroanisole O-demethylase (EC 3.3.2.14).